Relations between molecules in a Homo sapiens pathway from NCI Pathway Interaction Database (part 4 of 5).
Pathway Commons derived these pairs by rule from the database's reactions. Any PMIDs belong to those reactions, and may not test the pair.

- RASGRP2 changes the state of RAP1A [PMID 10753869, 12006644, 12585966, 14702343, 15334074, 15469846 and 2 more].
- SHC1 changes the state of ABI1 [PMID 1374684, 1381348, 1652056, 2466336, 2833705, 7543144 and 163 more]; ABI2, WASF1 [PMID 1374684, 1381348, 1652056, 2466336, 2833705, 7543144 and 151 more]; ADAP1 [PMID 1652056, 7982920, 8052307, 9029085, 9307042, 9593664 and 24 more]; AKT1 [PMID 1374684, 1381348, 1652056, 2466336, 2833705, 7543144 and 184 more]; AKT2 [PMID 1374684, 1381348, 1652056, 2466336, 2833705, 7543144 and 149 more]; AKT3 [PMID 1374684, 1381348, 1652056, 2466336, 2833705, 7543144 and 144 more]; APC, ARHGEF4 [PMID 1652056, 7982920, 8052307, 9029085, 9307042, 9593664 and 24 more]; ARAP3 [PMID 1652056, 7982920, 8052307, 9029085, 9307042, 9593664 and 24 more]; ARF6 [PMID 1652056, 7982920, 8052307, 9029085, 9307042, 9593664 and 27 more]; BRK1, CYFIP2, NCKAP1, WASF2 [PMID 1374684, 1381348, 1652056, 2466336, 2833705, 7543144 and 159 more]; BTK [PMID 1374684, 1381348, 1652056, 2466336, 2833705, 7518558 and 157 more]; CYTH1 [PMID 1652056, 7982920, 8052307, 9029085, 9072969, 9307042 and 25 more]; CYTH2 [PMID 1652056, 7982920, 8052307, 9029085, 9072969, 9307042 and 27 more]; CYTH3 [PMID 1652056, 7982920, 8052307, 9029085, 9072969, 9307042 and 28 more]; DAPP1 [PMID 1374684, 1381348, 2466336, 2833705, 7543144, 7556092 and 131 more]; DOK1 [PMID 1652056, 7982920, 8052307, 9029085, 9307042, 9593664 and 26 more]; EPS8 [PMID 1652056, 7982920, 8052307, 9029085, 9307042, 9593664 and 29 more]; GAB1 [PMID 1374684, 1381348, 1652056, 2466336, 2833705, 7543144 and 147 more]; GSN [PMID 1652056, 7982920, 8052307, 8744948, 9029085, 9307042 and 24 more]; HRAS [PMID 1371879, 1377053, 1379346, 1460037, 1532814, 1549362 and 245 more]; ITK [PMID 1652056, 7518558, 7982920, 8052307, 8629002, 8630736 and 29 more]; KRAS [PMID 1371879, 1377053, 1460037, 1532814, 1569084, 1604323 and 135 more]; MTOR [PMID 1614535, 1652056, 7982920, 8052307, 9029085, 9307042 and 30 more]; NRAS [PMID 1371879, 1377053, 1460037, 1532814, 1569084, 1604323 and 131 more]; PDPK1 [PMID 1374684, 1381348, 1652056, 2466336, 2833705, 7543144 and 146 more]; PIK3CA [PMID 1375946, 1381348, 1652056, 1718989, 7499247, 7508938 and 67 more]; PLEKHA1, PLEKHA2 [PMID 7556092, 8643691, 9111325, 9824312, 9891043, 10499514 and 7 more]; RAC1 [PMID 1374684, 1381348, 1652056, 2466336, 2833705, 7543144 and 210 more]; SGK1 [PMID 1652056, 7982920, 8052307, 9029085, 9307042, 9593664 and 25 more]; SOS1 [PMID 1374684, 1381348, 1652056, 2466336, 2833705, 7543144 and 155 more].
- SHC1 changes the state of VAV2 [PMID 1374684, 1381348, 1652056, 2466336, 2833705, 7543144 and 145 more].
- SOS1 changes the state of ABI1, BRK1, CYFIP2, NCKAP1, WASF2 [PMID 1374684, 1381348, 1652056, 2466336, 2833705, 7543144 and 159 more]; ABI2, WASF1 [PMID 1374684, 1381348, 1652056, 2466336, 2833705, 7543144 and 151 more]; ADAP1 [PMID 1652056, 7982920, 8052307, 9029085, 9307042, 9593664 and 24 more]; AKT1 [PMID 1374684, 1381348, 1652056, 2466336, 2833705, 7543144 and 193 more]; AKT2 [PMID 1374684, 1381348, 1652056, 2466336, 2833705, 7543144 and 149 more]; AKT3 [PMID 1374684, 1381348, 1652056, 2466336, 2833705, 7543144 and 144 more]; APC, ARHGEF4 [PMID 1652056, 7982920, 8052307, 9029085, 9307042, 9593664 and 24 more]; ARAP3 [PMID 1652056, 7982920, 8052307, 9029085, 9307042, 9593664 and 24 more]; ARF6 [PMID 1652056, 7982920, 8052307, 9029085, 9307042, 9593664 and 27 more]; BTK [PMID 1374684, 1381348, 1652056, 2466336, 2833705, 7518558 and 152 more]; CYTH1 [PMID 1652056, 7982920, 8052307, 9029085, 9072969, 9307042 and 25 more]; CYTH2 [PMID 1652056, 7982920, 8052307, 9029085, 9072969, 9307042 and 27 more]; CYTH3 [PMID 1652056, 7982920, 8052307, 9029085, 9072969, 9307042 and 28 more]; DOK1 [PMID 1652056, 7982920, 8052307, 9029085, 9307042, 9593664 and 26 more]; GAB1 [PMID 1374684, 1381348, 1652056, 2466336, 2833705, 7543144 and 147 more]; GSN [PMID 1652056, 7982920, 8052307, 8744948, 9029085, 9307042 and 24 more]; HRAS [PMID 1371879, 1377053, 1379346, 1460037, 1532814, 1549362 and 261 more]; ITK [PMID 1652056, 7518558, 7982920, 8052307, 8629002, 8630736 and 29 more]; KRAS [PMID 1371879, 1377053, 1460037, 1532814, 1569084, 1604323 and 153 more]; MTOR [PMID 1614535, 1652056, 7982920, 8052307, 9029085, 9307042 and 30 more]; NRAS [PMID 1371879, 1377053, 1460037, 1532814, 1569084, 1604323 and 150 more]; PDPK1 [PMID 1374684, 1381348, 1652056, 2466336, 2833705, 7543144 and 146 more]; PIK3CA [PMID 1375946, 1381348, 1652056, 1718989, 7499247, 7513258 and 55 more]; RAC1 [PMID 1374684, 1381348, 1652056, 2466336, 2833705, 7479768 and 369 more]; SGK1 [PMID 1652056, 7982920, 8052307, 9029085, 9307042, 9593664 and 25 more]; VAV2 [PMID 1374684, 1381348, 1652056, 2466336, 2833705, 7543144 and 145 more].
- SRC changes the state of ABI1 [PMID 1374684, 1381348, 1652056, 2466336, 2833705, 7543144 and 163 more]; ABI2 [PMID 1374684, 1381348, 1652056, 2466336, 2833705, 7543144 and 151 more]; ADAP1 [PMID 1652056, 7982920, 8052307, 9029085, 9307042, 9593664 and 24 more]; AKT1 [PMID 1374684, 1381348, 1652056, 2466336, 2833705, 7543144 and 192 more]; AKT2 [PMID 1374684, 1381348, 1652056, 2466336, 2833705, 7543144 and 152 more]; AKT3 [PMID 1374684, 1381348, 1652056, 2466336, 2833705, 7543144 and 147 more]; APC [PMID 1652056, 7982920, 8052307, 9029085, 9307042, 9593664 and 24 more]; ARAP3 [PMID 1652056, 7982920, 8052307, 9029085, 9307042, 9593664 and 24 more]; ARF6 [PMID 1652056, 7982920, 8052307, 9029085, 9307042, 9417041 and 39 more]; ARFGAP1 [PMID 1708307, 8125934, 8316840, 8903320, 9115251, 9388229 and 14 more]; ARHGEF4 [PMID 1652056, 7982920, 8052307, 9029085, 9307042, 9593664 and 25 more]; BRK1, CYFIP2, NCKAP1, WASF2 [PMID 1374684, 1381348, 1652056, 2466336, 2833705, 7543144 and 159 more]; BTK [PMID 1374684, 1381348, 1652056, 2466336, 2833705, 7543144 and 159 more]; CALM1, CALM2, CALM3 [PMID 1708307, 8125934, 8316840, 8639568, 8903320, 9115251 and 21 more]; CHN2 [PMID 1708307, 8125934, 8316840, 8903320, 9115251, 9398617 and 15 more]; CYTH1 [PMID 1652056, 7982920, 8052307, 9029085, 9072969, 9307042 and 25 more]; CYTH2 [PMID 1652056, 7982920, 8052307, 9029085, 9072969, 9307042 and 27 more]; CYTH3 [PMID 1652056, 7982920, 8052307, 9029085, 9072969, 9307042 and 28 more]; DOK1 [PMID 1652056, 7982920, 8052307, 9029085, 9307042, 9593664 and 47 more]; EPS8 [PMID 1652056, 7982920, 8052307, 9029085, 9307042, 9593664 and 52 more]; GAB1 [PMID 1374684, 1381348, 1652056, 2466336, 2833705, 7543144 and 202 more]; GSN [PMID 1652056, 7982920, 8052307, 8744948, 9029085, 9307042 and 27 more]; HRAS [PMID 1379346, 1549362, 1604323, 1652056, 1708307, 2116237 and 169 more]; ITK [PMID 1374684, 1381348, 1652056, 2466336, 2833705, 7543144 and 147 more]; KRAS [PMID 1604323, 1708307, 7542586, 7898932, 8125934, 8223433 and 82 more]; MTOR [PMID 1652056, 7982920, 8052307, 9029085, 9307042, 9593664 and 27 more]; NFATC2 [PMID 1708307, 8125934, 8316840, 8903320, 9115251, 9398617 and 14 more]; NRAS [PMID 1379346, 1604323, 1708307, 7542586, 7898932, 8125934 and 87 more]; PDPK1 [PMID 1374684, 1381348, 1652056, 2466336, 2833705, 7543144 and 154 more]; PIK3CA [PMID 1652056, 7982920, 8052307, 9029085, 9307042, 9593664 and 35 more].
- SRC changes the state of PRKCA [PMID 1334462, 1708307, 2196173, 8125934, 8316840, 8319594 and 26 more]; PRKCB [PMID 1334462, 1708307, 2196173, 8125934, 8316840, 8319594 and 20 more]; PRKCD [PMID 1334462, 1708307, 2196173, 7499357, 7935392, 8125934 and 103 more]; PRKCE [PMID 1334462, 1708307, 2196173, 7737351, 8125934, 8316840 and 25 more]; PRKCG [PMID 1708307, 8125934, 8316840, 8319594, 8903320, 9115251 and 16 more]; PRKCH [PMID 1708307, 8125934, 8316840, 8319594, 8903320, 9115251 and 14 more]; PRKCQ [PMID 1334462, 1708307, 2196173, 3919143, 8125934, 8316840 and 27 more]; PRRT2 [PMID 1708307, 8125934, 8316840, 8903320, 9115251, 9398617 and 15 more]; RAC1 [PMID 1374684, 1381348, 1652056, 2466336, 2833705, 7479768 and 323 more]; RASGRP1 [PMID 1334462, 1708307, 2196173, 8125934, 8316840, 8903320 and 21 more]; RASGRP2 [PMID 1334462, 1708307, 2196173, 8125934, 8316840, 8903320 and 21 more]; RRAS [PMID 1708307, 7997267, 8125934, 8316840, 8903320, 9032297 and 29 more]; SGK1 [PMID 1652056, 7982920, 8052307, 9029085, 9307042, 9593664 and 25 more]; SOS1 [PMID 1374684, 1381348, 1652056, 2466336, 2833705, 7543144 and 167 more]; TRPC3 [PMID 1334462, 1708307, 2196173, 8125934, 8316840, 8903320 and 19 more]; VAV2 [PMID 1374684, 1381348, 1652056, 2466336, 2833705, 7543144 and 164 more]; WASF1 [PMID 1374684, 1381348, 1652056, 2466336, 2833705, 7543144 and 152 more].
- STIM1 changes the state of ORAI1 [PMID 16906149].
- SYK changes the state of ARFGAP1 [PMID 1319997, 1708307, 2558572, 3144974, 8125934, 8316840 and 21 more]; CALM1, CALM2, CALM3 [PMID 1319997, 1708307, 2558572, 3144974, 8125934, 8316840 and 23 more]; CHN2 [PMID 1319997, 1708307, 2558572, 3144974, 8125934, 8316840 and 21 more]; HRAS [PMID 1319997, 1379346, 1708307, 2558572, 3144974, 7637786 and 51 more]; KRAS [PMID 1319997, 1708307, 2558572, 3144974, 8125934, 8316840 and 27 more]; NFATC2 [PMID 1319997, 1708307, 2558572, 3144974, 8125934, 8316840 and 21 more]; NRAS [PMID 1319997, 1379346, 1708307, 2558572, 3144974, 8125934 and 31 more]; PRKCA [PMID 1319997, 1374290, 1376928, 1599430, 1705565, 1708307 and 48 more]; PRKCB [PMID 1319997, 1374290, 1376928, 1599430, 1705565, 1708307 and 39 more]; PRKCD [PMID 1319997, 1374290, 1376928, 1599430, 1705565, 1708307 and 38 more]; PRKCE [PMID 1319997, 1374290, 1376928, 1599430, 1705565, 1708307 and 38 more]; PRKCG [PMID 1319997, 1374290, 1376928, 1599430, 1705565, 1708307 and 35 more]; PRKCH [PMID 1319997, 1374290, 1376928, 1599430, 1705565, 1708307 and 32 more]; PRKCQ [PMID 1319997, 1374290, 1376928, 1599430, 1705565, 1708307 and 38 more]; PRRT2 [PMID 1319997, 1708307, 2558572, 3144974, 8125934, 8316840 and 22 more]; RASGRP1 [PMID 1319997, 1374290, 1376928, 1599430, 1705565, 1708307 and 40 more]; RASGRP2 [PMID 1319997, 1374290, 1376928, 1599430, 1705565, 1708307 and 34 more]; RRAS [PMID 1319997, 1708307, 2558572, 3144974, 8125934, 8316840 and 29 more]; TRPC3 [PMID 1319997, 1374290, 1376928, 1599430, 1705565, 1708307 and 36 more].
- Each of TRAC, TRBC1 changes the state of CALM1, CALM2, CALM3 [PMID 1883394, 8125934, 9846481, 10677043, 11287959, 11972023 and 13 more]; CAMK2A [PMID 1883394, 8125934, 9846481, 10677043, 10777564, 11287959 and 16 more]; CD80, CD86 [PMID 7568038]; CSK [PMID 10790433]; CSNK1A1, NFATC3 [PMID 1883394, 8125934, 9630228, 9846481, 10677043, 11287959 and 11 more]; FKBP1A [PMID 1715244, 1883394, 8125934, 9846481, 10677043, 11287959 and 11 more]; GRAP2 [PMID 7544353, 8034711, 8195151, 8246987, 8702662, 8892604 and 8 more]; MAPK1, MAPK3 [PMID 1330321, 1883394, 7898932, 7992057, 8125934, 8223433 and 84 more]; NFATC2 [PMID 1883394, 8125934, 9846481, 10677043, 10788511, 11030334 and 14 more]; NOS3 [PMID 1883394, 8125934, 9846481, 10677043, 11287959, 11972023 and 11 more]; PIK3CA [PMID 7544353, 8034711, 8195151, 8246987, 9312149, 9489702 and 1 more]; PPP3CB [PMID 1883394, 8125934, 9846481, 10677043, 11287959, 11972023 and 11 more]; PRKCA [PMID 1883394, 8125934, 8486706, 8903320, 9296496, 9398617 and 21 more]; PRKCB [PMID 1883394, 8125934, 8903320, 9296496, 9846481, 10327068 and 16 more]; PRKCD [PMID 1883394, 8125934, 9846481, 10677043, 11171046, 11287959 and 12 more]; PRKCG [PMID 1883394, 8125934, 9296496, 9846481, 10677043, 11287959 and 12 more]; PRKCQ [PMID 3919143, 10652356, 11376344, 11956228, 12473184, 12738795 and 2 more]; PRRT2 [PMID 1883394, 8125934, 9846481, 10677043, 11287959, 11532940 and 11 more]; PTK2B [PMID 1883394, 8125934, 9846481, 10677043, 11287959, 11972023 and 12 more]; PTK2 [PMID 1883394, 8125934, 9846481, 10583594, 10677043, 11287959 and 11 more]; PTPN11 [PMID 15933714]; RASGRP2 [PMID 1883394, 8125934, 9846481, 10677043, 10918068, 11287959 and 12 more]; SPHK1 [PMID 1883394, 8125934, 9846481, 10463951, 10677043, 11287959 and 11 more].
- TRAF6 changes the state of CHUK [PMID 8614802, 8638164, 9008162, 9689078, 9744859, 10094049 and 44 more]; IKBKB [PMID 8614802, 8638164, 9008162, 9689078, 9744859, 10022904 and 45 more]; IKBKG [PMID 1381359, 8614802, 8638164, 9008162, 9689078, 9744859 and 56 more].
- TRPC6 changes the state of CALM1 [PMID 1309948, 1883394, 2457808, 2844759, 5961668, 6122609 and 88 more]; CALM2, CALM3 [PMID 1883394, 8125934, 9846481, 10677043, 11287959, 11972023 and 13 more]; CAMK2A [PMID 1883394, 8125934, 9846481, 10677043, 10777564, 11287959 and 16 more]; CSNK1A1 [PMID 1883394, 8125934, 9630228, 9846481, 10677043, 11287959 and 11 more]; FKBP1A [PMID 1715244, 1883394, 8125934, 9846481, 10677043, 11287959 and 11 more]; MAPK1, MAPK3 [PMID 1330321, 1883394, 7898932, 7992057, 8125934, 8223433 and 84 more]; NFATC2 [PMID 1309948, 1883394, 2457808, 2844759, 5961668, 6218823 and 74 more]; NFATC3 [PMID 1309948, 1883394, 2457808, 2844759, 5961668, 6218823 and 71 more]; NOS3 [PMID 1883394, 8125934, 9846481, 10677043, 11287959, 11972023 and 11 more]; PPP3CB [PMID 1309948, 1883394, 2457808, 2844759, 5961668, 6218823 and 75 more]; PRKCA [PMID 1309948, 1883394, 2457808, 2844759, 5961668, 6218823 and 82 more]; PRKCB [PMID 1309948, 1883394, 2457808, 2844759, 5961668, 6218823 and 76 more]; PRKCD [PMID 1309948, 1883394, 2457808, 2844759, 5961668, 6218823 and 68 more]; PRKCG [PMID 1883394, 8125934, 9296496, 9846481, 10677043, 11287959 and 12 more]; PRRT2 [PMID 1883394, 8125934, 9846481, 10677043, 11287959, 11532940 and 11 more]; PTK2B [PMID 1883394, 8125934, 9846481, 10677043, 11287959, 11972023 and 12 more]; PTK2 [PMID 1883394, 8125934, 9846481, 10583594, 10640419, 10677043 and 17 more]; RASGRP2 [PMID 1309948, 1883394, 2457808, 2844759, 5961668, 6218823 and 73 more]; SPHK1 [PMID 1883394, 8125934, 9846481, 10463951, 10677043, 11287959 and 11 more].
- TRPV6 changes the state of CALM1 [PMID 1309948, 1883394, 2457808, 2844759, 5961668, 6122609 and 89 more]; CALM2, CALM3 [PMID 1883394, 8125934, 9846481, 10677043, 11287959, 11972023 and 13 more]; CAMK2A [PMID 1883394, 8125934, 9846481, 10677043, 10777564, 11287959 and 16 more]; CSNK1A1 [PMID 1883394, 8125934, 9630228, 9846481, 10677043, 11287959 and 11 more]; FKBP1A [PMID 1715244, 1883394, 8125934, 9846481, 10677043, 11287959 and 11 more]; MAPK1, MAPK3 [PMID 1330321, 1883394, 7898932, 7992057, 8125934, 8223433 and 84 more]; NFATC2 [PMID 1309948, 1883394, 2457808, 2844759, 5961668, 6218823 and 74 more]; NFATC3 [PMID 1309948, 1883394, 2457808, 2844759, 5961668, 6218823 and 71 more]; NOS3 [PMID 1883394, 8125934, 9846481, 10677043, 11287959, 11972023 and 11 more]; PPP3CB [PMID 1309948, 1883394, 2457808, 2844759, 5961668, 6218823 and 75 more]; PRKCA [PMID 1309948, 1883394, 2457808, 2844759, 5961668, 6218823 and 82 more]; PRKCB [PMID 1309948, 1883394, 2457808, 2844759, 5961668, 6218823 and 76 more]; PRKCD [PMID 1309948, 1883394, 2457808, 2844759, 5961668, 6218823 and 69 more]; PRKCG [PMID 1883394, 8125934, 9296496, 9846481, 10677043, 11287959 and 12 more]; PRRT2 [PMID 1883394, 8125934, 9846481, 10677043, 11287959, 11532940 and 11 more]; PTK2B [PMID 1883394, 8125934, 9846481, 10677043, 11287959, 11972023 and 12 more]; PTK2 [PMID 1883394, 8125934, 9846481, 10583594, 10640419, 10677043 and 51 more]; RASGRP2 [PMID 1309948, 1883394, 2457808, 2844759, 5961668, 6218823 and 73 more]; SPHK1 [PMID 1883394, 8125934, 9846481, 10463951, 10677043, 11287959 and 11 more].
- VAV1 changes the state of ABI1 [PMID 1372019, 1374684, 1381348, 1652056, 2466336, 2833705 and 168 more]; ABI2, WASF1 [PMID 1372019, 1374684, 1381348, 1652056, 2466336, 2833705 and 156 more]; ADAP1 [PMID 1652056, 7982920, 8052307, 9029085, 9307042, 9593664 and 24 more]; AKT1 [PMID 1372019, 1374684, 1381348, 1652056, 2466336, 2833705 and 188 more]; AKT2 [PMID 1372019, 1374684, 1381348, 1652056, 2466336, 2833705 and 154 more]; AKT3 [PMID 1372019, 1374684, 1381348, 1652056, 2466336, 2833705 and 149 more]; APC, ARHGEF4 [PMID 1652056, 7982920, 8052307, 9029085, 9307042, 9593664 and 24 more]; ARAP3 [PMID 1652056, 7982920, 8052307, 9029085, 9307042, 9593664 and 24 more]; ARF6 [PMID 1652056, 7982920, 8052307, 9029085, 9307042, 9593664 and 27 more]; ARFGAP1 [PMID 1708307, 8125934, 8316840, 8903320, 9115251, 9388229 and 14 more]; BRK1, CYFIP2, NCKAP1, WASF2 [PMID 1372019, 1374684, 1381348, 1652056, 2466336, 2833705 and 164 more]; BTK [PMID 1372019, 1374684, 1381348, 1652056, 2466336, 2833705 and 161 more]; CALM1, CALM2, CALM3 [PMID 1708307, 8125934, 8316840, 8903320, 9115251, 9398617 and 16 more]; CDC42 [PMID 8805223, 8990121, 9032261, 9799231, 10446041, 11950933 and 9 more]; CHN2 [PMID 1708307, 8125934, 8316840, 8903320, 9115251, 9398617 and 14 more]; CYTH1 [PMID 1652056, 7982920, 8052307, 9029085, 9072969, 9307042 and 25 more]; CYTH2 [PMID 1652056, 7982920, 8052307, 9029085, 9072969, 9307042 and 27 more]; CYTH3 [PMID 1652056, 7982920, 8052307, 9029085, 9072969, 9307042 and 28 more]; DOK1 [PMID 1652056, 7982920, 8052307, 9029085, 9307042, 9593664 and 25 more]; EPS8 [PMID 1652056, 7982920, 8052307, 9029085, 9307042, 9593664 and 29 more]; GAB1 [PMID 1372019, 1374684, 1381348, 1652056, 2466336, 2833705 and 152 more]; GSN [PMID 1652056, 7982920, 8052307, 8744948, 9029085, 9307042 and 24 more]; HRAS [PMID 1371879, 1377053, 1379346, 1549362, 1569084, 1652056 and 202 more]; ITK [PMID 1652056, 7518558, 7982920, 8052307, 8629002, 8630736 and 29 more]; KRAS [PMID 1371879, 1377053, 1569084, 1708307, 1721591, 1898771 and 117 more]; MTOR [PMID 1652056, 7982920, 8052307, 9029085, 9307042, 9593664 and 27 more]; NFATC2 [PMID 1708307, 8125934, 8316840, 8903320, 9115251, 9398617 and 14 more]; NRAS [PMID 1371879, 1377053, 1379346, 1569084, 1708307, 1721591 and 125 more]; PDPK1 [PMID 1372019, 1374684, 1381348, 1652056, 2466336, 2833705 and 151 more]; PIK3CA [PMID 1375946, 1381348, 1652056, 1718989, 7499247, 7513258 and 55 more].
- VAV1 changes the state of PRKCA [PMID 1374290, 1376928, 1599430, 1705565, 1708307, 2011584 and 47 more]; PRKCB [PMID 1374290, 1376928, 1599430, 1705565, 1708307, 2011584 and 38 more]; PRKCD [PMID 1374290, 1376928, 1599430, 1705565, 1708307, 2011584 and 47 more]; PRKCE [PMID 1374290, 1376928, 1599430, 1705565, 1708307, 2011584 and 38 more]; PRKCG [PMID 1374290, 1376928, 1599430, 1705565, 1708307, 2011584 and 28 more]; PRKCH [PMID 1374290, 1376928, 1599430, 1705565, 1708307, 2011584 and 25 more]; PRKCQ [PMID 1374290, 1376928, 1599430, 1705565, 1708307, 2011584 and 40 more]; PRRT2 [PMID 1708307, 8125934, 8316840, 8903320, 9115251, 9398617 and 15 more]; RAC1 [PMID 1372019, 1374684, 1381348, 1652056, 2466336, 2833705 and 385 more]; RASGRP1 [PMID 1374290, 1376928, 1599430, 1705565, 1708307, 2011584 and 41 more]; RASGRP2 [PMID 1374290, 1376928, 1599430, 1705565, 1708307, 2011584 and 35 more]; RRAS [PMID 1708307, 8125934, 8316840, 8903320, 9115251, 9228027 and 22 more]; SGK1 [PMID 1652056, 7982920, 8052307, 9029085, 9307042, 9593664 and 25 more]; SOS1 [PMID 1372019, 1374684, 1381348, 1652056, 2466336, 2833705 and 158 more]; TRPC3 [PMID 1374290, 1376928, 1599430, 1705565, 1708307, 2011584 and 36 more]; VAV2 [PMID 1372019, 1374684, 1381348, 1652056, 2466336, 2833705 and 152 more]; WAS [PMID 8805223, 8990121, 12874226].
- YES1 changes the state of ARFGAP1 [PMID 1708307, 8125934, 8316840, 8903320, 9115251, 9388229 and 14 more]; CALM1, CALM2, CALM3 [PMID 1708307, 8125934, 8316840, 8903320, 9115251, 9398617 and 16 more]; CHN2 [PMID 1708307, 8125934, 8316840, 8903320, 9115251, 9398617 and 14 more]; HRAS [PMID 1379346, 1708307, 7637786, 7684828, 7828890, 8125934 and 44 more]; KRAS [PMID 1708307, 8125934, 8316840, 8903320, 9115251, 9398617 and 18 more]; NFATC2 [PMID 1708307, 8125934, 8316840, 8903320, 9115251, 9398617 and 14 more]; NRAS [PMID 1379346, 1708307, 8125934, 8316840, 8903320, 9115251 and 24 more]; PRKCA [PMID 1334462, 1708307, 2196173, 8125934, 8316840, 8319594 and 26 more]; PRKCB [PMID 1334462, 1708307, 2196173, 8125934, 8316840, 8319594 and 20 more]; PRKCD [PMID 1334462, 1708307, 2196173, 7499357, 7935392, 8125934 and 35 more]; PRKCE [PMID 1334462, 1708307, 2196173, 7737351, 8125934, 8316840 and 25 more]; PRKCG [PMID 1708307, 8125934, 8316840, 8319594, 8903320, 9115251 and 16 more]; PRKCH [PMID 1708307, 8125934, 8316840, 8319594, 8903320, 9115251 and 14 more]; PRKCQ [PMID 1334462, 1708307, 2196173, 3919143, 8125934, 8316840 and 27 more]; PRRT2 [PMID 1708307, 8125934, 8316840, 8903320, 9115251, 9398617 and 15 more]; RASGRP1 [PMID 1334462, 1708307, 2196173, 8125934, 8316840, 8903320 and 21 more]; RASGRP2 [PMID 1334462, 1708307, 2196173, 8125934, 8316840, 8903320 and 21 more]; RRAS [PMID 1708307, 7997267, 8125934, 8316840, 8903320, 9032297 and 26 more]; TRPC3 [PMID 1334462, 1708307, 2196173, 8125934, 8316840, 8903320 and 19 more].
- ZAP70 changes the state of ARFGAP1 [PMID 1708307, 8125934, 8316840, 8903320, 9115251, 9388229 and 14 more]; CALM1, CALM2, CALM3 [PMID 1708307, 1883394, 8125934, 8316840, 8903320, 9115251 and 31 more]; CAMK2A [PMID 1883394, 8125934, 9846481, 10677043, 10777564, 11287959 and 16 more]; CHN2 [PMID 1708307, 8125934, 8316840, 8903320, 9115251, 9398617 and 14 more]; CSK [PMID 10790433]; CSNK1A1, NFATC3 [PMID 1883394, 8125934, 9630228, 9846481, 10677043, 11287959 and 11 more]; FKBP1A [PMID 1715244, 1883394, 8125934, 9846481, 10677043, 11287959 and 11 more]; GRAP2 [PMID 8702662, 8892604, 9233604, 9647226, 10903746, 11048639 and 1 more]; HRAS [PMID 1379346, 1708307, 7637786, 7684828, 7828890, 8125934 and 44 more]; KRAS [PMID 1708307, 8125934, 8316840, 8903320, 9115251, 9398617 and 16 more]; MAPK1, MAPK3 [PMID 1330321, 1883394, 7898932, 7992057, 8125934, 8223433 and 84 more]; NFATC2 [PMID 1708307, 1883394, 8125934, 8316840, 8903320, 9115251 and 32 more]; NOS3 [PMID 1883394, 8125934, 9846481, 10677043, 11287959, 11972023 and 11 more]; NRAS [PMID 1379346, 1708307, 8125934, 8316840, 8903320, 9115251 and 24 more]; PPP3CB [PMID 1883394, 8125934, 9846481, 10677043, 11287959, 11972023 and 11 more]; PRKCA [PMID 1708307, 1883394, 8125934, 8316840, 8319594, 8486706 and 37 more]; PRKCB [PMID 1708307, 1883394, 8125934, 8316840, 8319594, 8903320 and 33 more]; PRKCD [PMID 1708307, 1883394, 7935392, 8125934, 8316840, 8319594 and 37 more]; PRKCE [PMID 1708307, 7737351, 8125934, 8316840, 8319594, 8486706 and 20 more]; PRKCG [PMID 1708307, 1883394, 8125934, 8316840, 8319594, 8903320 and 31 more]; PRKCH [PMID 1708307, 8125934, 8316840, 8319594, 8903320, 9115251 and 14 more]; PRKCQ [PMID 1708307, 3919143, 8125934, 8316840, 8319594, 8903320 and 20 more]; PRRT2 [PMID 1708307, 1883394, 8125934, 8316840, 8903320, 9115251 and 30 more]; PTK2B [PMID 1883394, 8125934, 9846481, 10677043, 11287959, 11972023 and 12 more]; PTK2 [PMID 1883394, 8125934, 9846481, 10583594, 10677043, 11287959 and 11 more]; RASGRP1 [PMID 1708307, 8125934, 8316840, 8903320, 9115251, 9398617 and 15 more]; RASGRP2 [PMID 1708307, 1883394, 8125934, 8316840, 8903320, 9115251 and 30 more]; RRAS [PMID 1708307, 8125934, 8316840, 8903320, 9115251, 9228027 and 22 more]; SPHK1 [PMID 1883394, 8125934, 9846481, 10463951, 10677043, 11287959 and 11 more]; TRPC3 [PMID 1708307, 8125934, 8316840, 8903320, 9115251, 9398617 and 14 more].
- Each of CD247, CD3D, CD3E, CD3G, CD4, HLA-DRA, HLA-DRB1, TRAC, TRBC1 controls phosphorylation of CBL [PMID 8083187]; CD28 [PMID 7568038]; DBNL [PMID 14557276]; FYB1 [PMID 9207119, 15933714]; ITK [PMID 7524075, 7568038, 8636141, 9312162, 11250890, 12842872]; LAT [PMID 9489702, 10562325, 10640739, 10811803, 11368773, 11752630 and 2 more]; LCP2 [PMID 8702662, 8892604, 17652306]; MAP4K1 [PMID 10903746]; PAG1 [PMID 10790433]; PRKCQ [PMID 3919143, 10652356, 11376344, 12473184, 12738795, 16978534]; PTPN6 [PMID 8114715]; SHC1 [PMID 9710204]; VAV1 [PMID 8627172, 9438848, 9822663, 15933714, 16169499].
- Each of CD28, CD80, CD86 controls phosphorylation of CD247, CD3D, CD3E [PMID 2470098, 8642247, 8898939, 9677202, 9692882, 9924026 and 3 more]; GAB2 [PMID 16365455]; ITK [PMID 7524075, 7568038, 8636141, 9312162, 11250890, 12842872]; STK39 [PMID 14988727]; ZAP70 [PMID 7509083, 8176201, 8642247, 9692882, 10318843].
- CSK controls phosphorylation of FYN [PMID 1533589, 1696179, 1699196, 1985196, 2415973, 7477410 and 29 more]; LCK [PMID 1639064, 1696179, 2141684, 2415973, 2503711, 3352600 and 74 more].
- FYN controls phosphorylation of FYB1 [PMID 7504057, 9207119, 9671755, 10497204, 10570256, 15570572 and 25 more]; VAV1 [PMID 1381360, 8627172, 9047237, 9438848, 9799234, 9822663 and 3 more].
- Each of GNAI1, GNAI2, GNAI3, GNAO1, GNAZ controls phosphorylation of CD247, CD3D, CD3E [PMID 2470098, 8642247, 9677202, 9692882, 9924026, 12755691 and 2 more].
- ITK controls phosphorylation of LAT [PMID 9489702, 10562325, 10640739, 11368773, 12186560].
- LCK controls phosphorylation of CBL [PMID 8083187, 9525940, 9890970, 9988765, 10829062, 11994282 and 32 more]; CD28 [PMID 7568038, 8673699, 14647476]; DBNL [PMID 14557276]; ITK [PMID 7524075, 7568038, 8636141, 9312162, 11250890, 12842872 and 9 more]; LAT [PMID 9489702, 10072481, 10562325, 10640739, 10811803, 11368773 and 6 more]; LCP2 [PMID 8702662, 8892604, 8995445, 9047237, 10026222, 10477581 and 25 more]; MAP4K1 [PMID 10903746]; PAG1 [PMID 10790433]; PRKCQ [PMID 3919143, 10652356, 11376344, 12473184, 12738795, 16460447 and 2 more]; PTPN6 [PMID 7512963, 8114715, 10488096, 12468540, 14551136, 14699166 and 36 more]; SHC1 [PMID 2000405, 8119884, 8294403, 9121430, 9566877, 9710204 and 13 more]; VAV1 [PMID 1381360, 8627172, 9047237, 9438848, 9799234, 9822663 and 18 more].
- PAG1 controls phosphorylation of FYN [PMID 8700169]; LCK [PMID 1639064, 10360179, 11827988, 12036857, 12519755, 15489910 and 4 more].
- PDPK1 controls phosphorylation of AKT1 [PMID 7637810, 8524413, 8617294, 8978681, 9065430, 9094314 and 1399 more].
- PRKCQ controls phosphorylation of RASGRP1 [PMID 9819387, 15657177, 15899849].
- PTPN11 controls phosphorylation of FYB1 [PMID 9207119, 15933714]; VAV1 [PMID 8627172, 9438848, 9822663, 15933714, 16169499].
- PTPN6 controls phosphorylation of FYN, LCK [PMID 8790380]; SH3BP2 [PMID 16649996].
- ZAP70 controls phosphorylation of CBL [PMID 8083187]; DBNL [PMID 14557276, 20736484]; LAT [PMID 9489702, 10395678, 10562325, 10640739, 10811803, 11094261 and 27 more]; LCP2 [PMID 8702662, 8892604, 9047237, 11046020, 12817019, 15388330 and 21 more]; MAP4K1 [PMID 10903746]; PAG1 [PMID 10790433]; SHC1 [PMID 9121430, 9566877, 9685404, 9710204, 9741627, 9813159 and 10 more]; VAV1 [PMID 8627172, 9047237, 9438848, 9822663, 10395678, 11094261 and 3 more].
- Each of CD247, CD3D, CD3E, CD3G, TRAC, TRBC1 controls transport of ITK [PMID 7524075, 7568038, 8636141, 9312162, 11250890, 12842872]; PRKCQ [PMID 3919143, 10652356, 11376344, 11956228, 12738795, 14764585]; VAV1 [PMID 8627172, 9438848, 9822663, 15933714, 16169499].
- Each of CD28, CD80, CD86 controls transport of ITK [PMID 7524075, 7568038, 8636141, 9312162, 11250890, 12842872].
- Each of CD4, HLA-DRA, HLA-DRB1 controls transport of ITK [PMID 7524075, 7568038, 8636141, 9312162, 11250890, 12842872]; PRKCQ [PMID 3919143, 10652356, 11376344, 12738795]; VAV1 [PMID 8627172, 9438848, 9822663, 15933714, 16169499].
- FYN controls transport of VAV1 [PMID 1381360, 8627172, 9438848, 9799234, 9822663, 12829242 and 2 more].
- Each of GRAP2, LAT, LCP2, NCK1, VAV1 controls transport of WAS [PMID 12874226].
- LCK controls transport of ITK [PMID 7524075, 7568038, 8636141, 9312162, 11250890, 12842872]; PRKCQ [PMID 3919143, 10652356, 11376344, 11956228, 12738795, 14764585]; VAV1 [PMID 1381360, 8627172, 9438848, 9799234, 9822663, 12829242 and 2 more].
- PDPK1 controls transport of AKT1 [PMID 8524413, 8617294, 8978681, 9065430, 9094314, 9108028 and 28 more].
- PRKCQ controls transport of RASGRP1 [PMID 9819387, 15899849].
- Each of PTPN11, ZAP70 controls transport of VAV1 [PMID 8627172, 9438848, 9822663, 15933714, 16169499].
- Each of GAB1, GAB2, GRAP2, GRB2, HRAS, JAK1, KRAS, LAT, LCK, LCP2, NRAS, PDGFB, PDGFRB, PTPN11, SOS1, SRC, VAV1 catalyses a step that precedes the step catalysed by JAK2, SHC1 [PMID 1652056, 7556092, 7982920, 8052307, 8643691, 9029085 and 34 more].
- PIK3CA catalyses a step that precedes the step catalysed by JAK2, SHC1 [PMID 1652056, 7556092, 7982920, 8052307, 8643691, 8744948 and 36 more].
- Each of BLK, CBL, FGR, FYN, GRAP2, HCK, ITK, KIRREL1, LAT, LCK, LCP2, NPHS1, NPHS2, PDGFB, PDGFRB, SRC, VAV1, YES1, ZAP70 controls production of 1D-myo-inositol 1,4,5-trisphosphate [PMID 1708307, 8125934, 8316840, 8903320, 9115251, 9398617 and 13 more].
- Each of BLNK, BTK, LYN, SYK controls production of 1D-myo-inositol 1,4,5-trisphosphate [PMID 1319997, 1708307, 2558572, 3144974, 8125934, 8316840 and 20 more].
- Each of PLCB1, PLCB2, PLCB3 controls production of 1D-myo-inositol 1,4,5-trisphosphate [PMID 1319997, 1328213, 1708307, 2558572, 3144974, 7683662 and 35 more].
- PLCG1 controls production of 1D-myo-inositol 1,4,5-trisphosphate [PMID 1319997, 1708307, 2558572, 3144974, 7486687, 8050374 and 34 more].
- PLCG2 controls production of 1D-myo-inositol 1,4,5-trisphosphate [PMID 1319997, 1708307, 2558572, 3144974, 8125934, 8316840 and 28 more].
- Each of CD247, CD3D, CD3E, CD3G, CD4, CNGA1, CNGA3, CNGB1, CNGB3, FLNA, GNAI1, GNAI2, GNAI3, GNAO1, GNAZ, HLA-DRA, HLA-DRB1, IFNG, IFNGR1, JAK1, JAK2, LCK, ORAI1, PRKCQ, SH3BP2, TRAC, TRBC1, TRPC3, TRPC6, TRPV6, ZAP70 controls transport of the chemical Ca ++ [PMID 1883394, 8125934, 9846481, 10677043, 11287959, 11972023 and 10 more].
- Found in complexes with one another: CBL, CD247, CD3D, CD3E, CD3G, CD4, HLA-DRA, HLA-DRB1, LCK, SLA2, TRAC, TRBC1, ZAP70 [PMID 12040176, 14681455, 15343367, 16418397, 23348415, 28920588 and 3 more].
- Found in complexes with one another: CBL, GRAP2, ITK, LAT, LCP2, PLCG1, VAV1 [PMID 9489702, 9716598, 12040176, 15343367, 15696170, 16938345 and 2 more].
- Found in complexes with one another: CD247, CD3D, CD3E, CD3G, CD4, HLA-DRA, HLA-DRB1, LCK, SH3BP2, TRAC, TRBC1, ZAP70.
- Found in complexes with one another: CD247, CD3D, CD3E, CD3G, CD4, FYN, HLA-DRA, HLA-DRB1, TRAC, TRBC1.


Pathway: TCR signaling in naïve CD4+ T cells